Caption: Schematic diagram of CWC spine signaling pathways. Glutamate activates AMPARs and NMDARs producing an EPSP and Ca entry through NMDARs. Synaptic stimulation under control conditions also activates L-type Ca channels that contribute to BK channel gating, generating a hyperpolarizing current that suppresses both the EPSP and Ca transient. Activation of mAChRs reduces Ca entry through L-type channels through the PKA signaling pathway, thereby reducing BK activation and enhancing both the EPSP amplitude and Ca influx through NMDARs.
Paper: Cholinergic Modulation of Large-Conductance Calcium-Activated Potassium Channels Regulates Synaptic Strength and Spine Calcium in Cartwheel Cells of the Dorsal Cochlear Nucleus. Shan He, et al. J Neurosci. 2014 Apr 9;34(15):5261-5272. PMC3983802, F9
Pathway figure: CWC spine signaling pathways
